# H3-7
Organism: Homo sapiens
Identifier: Q5TEC6
Protein name: Histone H3-7

Regulation collected from pathway and interaction resources:
1. SIRT7 (NAD-dependent protein deacetylase sirtuin-7) activates H3-7 [SIGNOR; PMID 22722849, 30653310]
2. ATXN7+ATXN7L3+ENY2+KAT2A+KAT2B+SGF29+SUPT20H+SUPT3H+SUPT7L+TADA1+TADA2B+TADA3+TAF10+TAF12+TAF1A+TAF2+TAF5L+TAF6L+TAF8+TAF9+TRRAP+USP22 complex inhibits H3-7 [SIGNOR; PMID 34811519]
3. BAZ2B (Bromodomain adjacent to zinc finger domain protein 2B) inhibits H3-7 [SIGNOR; PMID 31999386]
4. KAT2A (Histone acetyltransferase KAT2A) inhibits H3-7 [SIGNOR; PMID 34811519]
5. KAT2B (Histone acetyltransferase KAT2B) inhibits H3-7 [SIGNOR; PMID 34811519]
6. KDM3A (Lysine-specific demethylase 3A) activates H3-7 [SIGNOR; PMID 16603237]
7. SLBP (Histone RNA hairpin-binding protein) activates H3-7 [SIGNOR; PMID 19155325]
8. Acetylation at Lys10 by KAT2A [SIGNOR; PMID 34811519]; TAF10 [SIGNOR; PMID 34811519]; SUPT3H [SIGNOR; PMID 34811519]; ATXN7L3 [SIGNOR; PMID 34811519]; TADA2B [SIGNOR; PMID 34811519]; USP22 [SIGNOR; PMID 34811519]; SUPT7L [SIGNOR; PMID 34811519]; TAF1A [SIGNOR; PMID 34811519]; TAF8 [SIGNOR; PMID 34811519]; TAF6L [SIGNOR; PMID 34811519]; TAF5L [SIGNOR; PMID 34811519]; TADA3 [SIGNOR; PMID 34811519]; KAT2B [SIGNOR; PMID 34811519]; ENY2 [SIGNOR; PMID 34811519]; TRRAP [SIGNOR; PMID 34811519]; ATXN7 [SIGNOR; PMID 34811519]; TAF2 [SIGNOR; PMID 34811519]; TAF12 [SIGNOR; PMID 34811519]; TAF9 [SIGNOR; PMID 34811519]; TADA1 [SIGNOR; PMID 34811519]; SGF29 [SIGNOR; PMID 34811519]; SUPT20H [SIGNOR; PMID 34811519]
9. Demethylation at Lys10 by KDM3A [SIGNOR; PMID 16603237]
10. Acetylation at Lys15 by KAT2A [SIGNOR; PMID 34811519]; TAF10 [SIGNOR; PMID 34811519]; SUPT3H [SIGNOR; PMID 34811519]; ATXN7L3 [SIGNOR; PMID 34811519]; TADA2B [SIGNOR; PMID 34811519]; USP22 [SIGNOR; PMID 34811519]; SUPT7L [SIGNOR; PMID 34811519]; TAF1A [SIGNOR; PMID 34811519]; TAF8 [SIGNOR; PMID 34811519]; TAF6L [SIGNOR; PMID 34811519]; TAF5L [SIGNOR; PMID 34811519]; TADA3 [SIGNOR; PMID 34811519]; KAT2B [SIGNOR; PMID 34811519]; ENY2 [SIGNOR; PMID 34811519]; TRRAP [SIGNOR; PMID 34811519]; ATXN7 [SIGNOR; PMID 34811519]; TAF2 [SIGNOR; PMID 34811519]; TAF12 [SIGNOR; PMID 34811519]; TAF9 [SIGNOR; PMID 34811519]; TADA1 [SIGNOR; PMID 34811519]; SGF29 [SIGNOR; PMID 34811519]; SUPT20H [SIGNOR; PMID 34811519]
11. Deacetylation at Lys19 by SIRT7 [SIGNOR; PMID 22722849]
12. Deacetylation at Lys37 by SIRT7 [SIGNOR; PMID 30653310]
13. Deacetylation at Lys38 by SIRT7 [SIGNOR; PMID 30653310]

Intercellular roles and location: intracellular